Pathway figure: Network-based pharmacological investigation to identify the mechanistic regulatory pathway of andrographolide against colorectal cancer
Paper: A network-based pharmacological investigation to identify the mechanistic regulatory pathway of andrographolide against colorectal cancer. Balakarthikeyan Janani, et al. Front Pharmacol. 2022;13:967262. PMC9468871, F4
Text mining of the figure suggests these Homo sapiens genes: IGF1, PTGS2, PPARG, KDR, EGFR, AKT1, JAK2, EP300, SRC, STAT3, CASP3, MTOR, MDM2, ESR1, HRAS, AR, KIT, PARP1, MAPK1, PTPN11, TLR4, PIK3R1, IL6
Text mining of the figure suggests these Mus musculus genes: Igf1, Ptgs2, Pparg, Kdr, Mmp9, Egfr, Akt1, Jak2, Ep300, Mmp2, Src, Stat3, Casp3, Mtor, Mdm2, Esr1, Hras, Ar, Kit, Parp1, Mapk1, Ptpn11, Tlr4, Pik3r1, Il6

Caption: (A) protein-protein interaction network diagram of Hub genes. (B) The top Hub genes screened by the both colour and degree of nodes (red-highest degree, blue-lowest degree).
